# C3b-C6a:*-O6a:N3a+O1a-N1a+O6a; N3a-N1a:*-*:C3b-C6a
KEGG reaction class RC00952 (atom-type changes at the reaction centre, the different atoms and the matched atoms)

Substrate-product pairs
* Cyanate / Carbamate

Reactions
* Cyanate + H+ + HCO3- <=> CO2 + Carbamate (R03546)

Pathways
* Nitrogen metabolism (rn00910)
* Metabolic pathways (rn01100)

Orthologs
* cyanate lyase [EC:4.2.1.104] (K01725)
